Caption: Schematic representation of the flux through the B1 biosynthesis pathway in endosperm of WT and engineered rice. A simplified vitamin B1 pathway, with the three major enzymes responsible for its biosynthesis, utilized in the metabolic engineering approaches, is depicted. Engineered enzymes are depicted in a larger font and are accompanied by an arrow pointing up. Similarly, relevant intermediates are displayed in the colour corresponding to the branch they are part of (pyrimidine, blue; thiazole, orange; B1 vitamers, green). Arrows next to the metabolites indicate an increase (full arrow up), decrease (full arrow down) or other potential outcomes (hollow arrows) as a result of the engineering strategy. The distribution of thiamin in seeds is shown in green, intensified in engineered lines. Higher HET(‐P) levels in TT lines is depicted by a more intense orange colouring of the endosperm. Flux through the thiamin biosynthesis pathway in WT (a), THIC‐engineered (b), TT‐engineered (c), and TTT‐engineered (d) lines.
Paper: Metabolic engineering of rice endosperm towards higher vitamin B1 accumulation. Simon Strobbe, et al. Plant Biotechnol J. 2021 Jun;19(6):1253-1267. PMC8196658, F7
Pathway figure: Metabolic engineering of rice endosperm towards higher vitamin B1 accumulation
